Eupachloroxin
KEGG compound C09425

Properties:
Formula: C20H25ClO8
Exact mass: 428.1238
Mol weight: 428.86

Classification:
Phytochemical compounds > Terpenoids > Sesquiterpenoids (C15) > Guaianolide

Cross-references:
CAS: 20071-52-7
PubChem: 11616
ChEBI: 4922
KNApSAcK: C00003265
NIKKAJI: J16.114D
